Source: MetaCyc pathway diagram

Processes:
1. NADPH + O2 + benzoyl-CoA + H+ => NADP+ + salicyloyl-CoA + H2O
   catalysed by: benzoic acid 2-hydroxylase
2. H2O + salicyloyl-CoA => coenzyme A + H+ + salicylate

Pathway name: salicylate biosynthesis III

Identifier: PWY-981
